Ltbr
Organism: Mus musculus
Protein name: Tumor necrosis factor receptor superfamily member 3

Receptors in cell-cell communication lists:
1. Ltb (Lymphotoxin-beta): listed by Baccin 2020; most lists have ligand and receptor the other way round; membrane ligand; curators' verdict: correct; PMID 8171323